Estriol
Macaca mulatta, Comparative Toxicogenomics Database, MeSH D004964

Interactions in context:
- UGT2B9*2 protein results in increased glucuronidation of Estriol (PMID 15130782)
